Automatic matches of the figure's words to Homo sapiens gene names (unchecked): NPS, ATG12, ATG5, MTOR, ULK1, ATG7, LAMP2

Caption: Schematic representation of autophagy mechanism. Plastics are durable, low-cost synthetic polymers used widely, but once in the environment, they degrade physically, chemically, and biologically. Factors like UV light, abrasion, microbes, and oxidation break plastics into smaller pieces, eventually forming nanoplastics (NPs). These NPs, due to their tiny size and large surface area, are more reactive and can more easily interact with biological membranes. NPs can cross cellular barriers, be internalized by endocytosis or passive diffusion, and accumulate within cells. This internalization may trigger cellular stress responses, as NPs can carry chemicals, heavy metals, and other pollutant agents on their surface. Moreover, NPs have a more reactive surface, which may generate reactive oxygen species (ROS) and induce oxidative stress, including the activation of the autophagy pathway. Autophagy is a lysosomal-mediated degradation process that primarily degrades damaged cells and dysfunctional organelles to recycle damaged or dysfunctional cellular contents, thereby providing the energy for nascent cells. The initiation of autophagy is regulated by two main sensors: AMPK and mTOR. mTOR and AMPK in the initial steps of the autophagy process through phosphorylation interaction with the ULK1 complex, respectively, whereas AMPK inhibits mTOR activity. AMPK: AMP-activated protein kinase; Atg: autophagy-related gene; LC3: microtubule-associated protein 1A/1B-light chain 3; mTOR: mammalian target of rapamycin; P: phosphate; ROS: reactive oxygen species; ULK1: Unc-51 like autophagy; NPs: nanoplastics; UV: ultraviolet. Created with Bioicons (https://bioicons.com/, accessed on 5 May 2025), licensed under CC BY 4.0
Paper: Biological Modulation of Autophagy by Nanoplastics: A Current Overview. Francesco Fanghella, et al. Int J Mol Sci. 2025 Aug;26(15). PMC12346406, F2
Pathway figure: Autophagy mechanism
